Ortholog: pleckstrin homology domain-containing family O
KEGG ortholog K24022
Symbol: PLEKHO

Functional classification
  KEGG Orthology (KO) > Brite Hierarchies > Protein families: signaling and cellular processes > Domain-containing proteins not elsewhere classified
  Domain-containing proteins not elsewhere classified > Pleckstrin homology (PH) domain-containing proteins > Other PH domain-containing proteins

Genes in model organisms
  Homo sapiens (human): PLEKHO1, PLEKHO2
  Mus musculus (house mouse): Plekho2, Plekho1
  Rattus norvegicus (rat): Plekho1, Plekho2
  Danio rerio (zebrafish): plekho2, plekho1b, plekho1a

References
  Bosc DG et al. Identification and characterization of CKIP-1, a novel pleckstrin homology domain-containing protein that interacts with protein kinase CK2. J Biol Chem 275:14295-306 (2000) doi:10.1074/jbc.275.19.14295
